Automatic matches of the figure's words to Homo sapiens gene names (unchecked): FAS, LPA, GNPAT, FAR2, FAR1, ACY1, AGPS
Automatic matches of the figure's words to Mus musculus gene names (unchecked): Fas, Gnpat, Far2, Far1, Acy1, Agps

Caption: Acyl-DHAP pathway of ether lipid synthesis. This process begins in peroxisomes and is subsequently completed in the ER. The pathway utilizes dihydroxyacetone phosphate (DHAP) generated by glycerol 3-phosphate dehydrogenase (G3PDH)-mediated dehydrogenation of G3P as the substrate for ether lipid synthesis. Fatty acid synthase (FAS)-mediated de novo lipogenesis generates fatty acyl-CoA that is utilized by glyceronephosphate O-acyltransferase (GNPAT) or reduced to a fatty alcohol by a fatty acyl-CoA reductase (FAR1 or FAR2) to later be catalyzed by alkylglycerone phosphate synthase (AGPS), forming the ether bond and exchanging the acyl chain for an alkyl group. PexRAP (an acyl/alkyl DHAP reductase) then catalyzes the final peroxisomal step, generating the ether lipid precursors, 1-O-alkyl-G3P (AGP) or the diacyl phospholipid precursor lysophosphatidic acid (LPA). The completion of phospholipid synthesis occurs in the ER. This includes acylation of the glycerol backbone at the sn-2 position, converting LPA to diacylglycerol (DAG) and AGP to alkyl-acylglycerol (AAG), as well as addition of a cytidine diphosphate-alcohol head group (such as CDP-choline or CDP-ethanolamine) at the sn-3 position to form the mature phospholipid
Paper: Structural and functional roles of ether lipids. John M. Dean, et al. Protein Cell. 2018 Feb;9(2):196-206. PMC5818364, F2
Pathway figure: Acyl-DHAP pathway of ether lipid synthesis
